CoA Biosynthesis in Homo sapiens
Subsystem of Bordbar2011_TissueSpecific-Hepatocyte_MetabolicNetwork (BioModels MODEL1111070001), a genome-scale metabolic model of Homo sapiens. It holds 5 reactions and 15 genes.

1. pantothenate kinase (PNTK), EC 2.7.1.33
   ATP + (R)-Pantothenate → D-4'-Phosphopantothenate + ADP + H+  (cytoplasm)
   Genes: NM_148978.1 or NM_138316.2 or NM_153640.2 or NM_024960.4 or NM_024594.2 or NM_148977.1 or NM_018216.1

2. phosphopantothenate-cysteine ligase (PPNCL), EC 6.3.2.5
   D-4'-Phosphopantothenate + CTP + L-Cysteine → N-((R)-4-Phosphopantothenoyl)-L-cysteine + CDP + H+ + Phosphate  (cytoplasm)
   Genes: NM_024664.2 or NM_001077447.1

3. phosphopantothenoylcysteine decarboxylase (PPCDC), EC 4.1.1.36
   N-((R)-4-Phosphopantothenoyl)-L-cysteine + H+ → CO2 + Pantetheine 4'-phosphate  (cytoplasm)
   Genes: NM_021823.3

4. pantetheine-phosphate adenylyltransferase (PTPAT)
   ATP + H+ + Pantetheine 4'-phosphate ⇌ Dephospho-CoA + Diphosphate  (cytoplasm)
   Genes: NM_001042530.1 or NM_001042532.1 or NM_025233.4 or NM_001042529.1 or NM_001042531.1

5. dephospho-CoA kinase (DPCOAK), EC 2.7.1.24
   ATP + Dephospho-CoA → ADP + CoA + H+  (cytoplasm)
   Genes: NM_025233.4 or NM_001042530.1 or NM_001042531.1 or NM_001042529.1 or NM_001042532.1